Possible Homo sapiens genes, matched automatically to the figure's text: BMP2, BMP7, SMAD2, SMAD3, SMAD5, SMAD1
Possible Mus musculus genes, matched automatically to the figure's text: Bmp2, Bmp7, Smad2, Smad3, Smad5, Smad1

Caption: Model of extracellular and intracellular antagonism of BMP signaling by myostatin and TGF-β. Myostatin signals through ActRIIB and either ALK4 or ALK5 to activate a TGF-β-like signaling pathway. Myostatin potently antagonizes BMP7 but not BMP2 by competing for BMP7 binding to the ActRIIB type II receptor.
Paper: Myostatin Signals through a Transforming Growth Factor β-Like Signaling Pathway To Block Adipogenesis. A. Rebbapragada, et al. Mol Cell Biol. 2003 Oct;23(20):7230-7242. PMC230332, F7
Pathway figure: Extracellular and intracellular antagonism of BMP signaling by myostatin and TGFB
